Engineered cardiac tissues (ECTs) generated in Biowire II platform have canonical responses to compounds that affect contractility via physiologically relevant pathways
Engineered Cardiac Tissues Generated in the Biowire II: A Platform for Human-Based Drug Discovery. Nicole T Feric, et al. Toxicol Sci. 2019 Nov;172(1):89-97. PMC6813749, Figure 5

Engineered cardiac tissues (ECTs) generated in Biowire II platform have canonical responses to compounds that affect contractility via physiologically relevant pathways. A, β-adrenergic/cAMP-mediated pathway and the L-type calcium channel. β-AR, β-adrenergic receptor; AC, adenylyl cyclase; PACAP, pituitary adenylate cyclase-activating peptide; cAMP, cyclic adenosine monophosphate; ATP, adenosine triphosphate; PDE, phosphodiesterase; PKA, protein kinase A; RYR2, ryanodine receptor; TnI, troponin-I; PLB, phospholamban. B, Gq-protein-coupled receptor signaling. ET-R, endothelin receptor; PLC, phospholipase C; PIP2, phosphatidylinositol 4, 5-bisphosphate; IP3, inositol 1, 4, 5-trisphosphate; DAG, diacylglycerol; PKC, protein kinase C. C, Modulation of proteins of the cardiac sarcomere.
